Reaction: dTDP + ADP = dTMP + ATP
Mass and charge balanced.

The same reaction in each source database:
- BiGG: ADP C10H12N5O10P2 + DTDP C10H13N2O11P2 = ATP C10H12N5O13P3 + DTMP C10H13N2O8P
- KEGG: ATP + dTMP <=> ADP + dTDP
- MetaCyc: ATP + dTMP => ADP + dTDP
- Rhea: dTMP + ATP = dTDP + ADP
- SABIO-RK: ATP + dTMP = ADP + dTDP
- ModelSEED: ATP + H+ + dTMP = ADP + dTDP
- VMH: ATP + dTMP => ADP + dTDP

Names: DTMP kinase; DTMP kinase in mitochondria; ATP:dTMP phosphotransferase; R02094; TMPK; Thymidylate kinase; dTMP kinase; dTMPkinase; deoxythymidine 5'-monophosphate kinase; thymidine 5'-monophosphate kinase; thymidine monophosphate kinase; thymidylate kinase; thymidylate monophosphate kinase; thymidylic acid kinase; thymidylic kinase; DTMPKI-RXN.d; rxn273_m; T2-induced deoxynucleotide kinase; (deoxy)nucleoside-phosphate kinase
EC numbers: 2.7.4.12 (T2-induced deoxynucleotide kinase); 2.7.4.13 ((deoxy)nucleoside-phosphate kinase); 2.7.4.9 (dTMP kinase)
Source identifiers: BiGG DTMPK, BiGG DTMPKm, KEGG R02094, MetaCyc DTMPKI-RXN, Rhea 13517, SABIO-RK 91, ModelSEED rxn01513, ModelSEED rxn27841, ModelSEED rxn33672, VMH DTMPK, VMH DTMPKm
MetaNetX MNXR97804
